A human disease entry

## Genes
  (FHBL1) APOB (apolipoprotein B)
  (FHBL2) ANGPTL3 (angiopoietin like 3)

## Pathways
  Cholesterol metabolism (hsa04979)
  Vitamin digestion and absorption (hsa04977)
  Fat digestion and absorption (hsa04975)

The disease described above: Familial hypobetalipoproteinemia
KEGG disease H01270
Category: Inherited metabolic disorder

Familial hypobetalipoproteinemia (FHBL) is an inherited disorder of lipid metabolism defined by very low levels of plasma apolipoprotein B and LDL cholesterol. Mutations in the gene encoding apolipoprotein B (APOB) have been found in FHBL. It has been identified that mutations in ANGPTL3 also cause this disease.

## Classification
  Human diseases in ICD-11 classification > 05 Endocrine, nutritional or metabolic diseases > Metabolic disorders > Disorders of lipoprotein metabolism or certain specified lipidaemias > 5C81  Hypolipoproteinaemia

## Cross-references
  ICD-11: 5C81.1
  MeSH: D006995
  OMIM: 615558 605019

## References
  Burnett JR et al. A novel nontruncating APOB gene mutation, R463W, causes familial hypobetalipoproteinemia. J Biol Chem 278:13442-52 (2003) PMID:12551903 [FHBL1]
  Musunuru K et al. Exome sequencing, ANGPTL3 mutations, and familial combined hypolipidemia. N Engl J Med 363:2220-7 (2010) PMID:20942659 [FHBL2]
